Hirsutidin
KEGG compound C08643

Properties:
Formula: C18H17O7
Exact mass: 345.0974
Mol weight: 345.3234

Classification:
Lipids > PK  Polyketides > PK12 Flavonoids > PK1201 Anthocyanidins

Cross-references:
CAS: 4092-66-4
PubChem: 10836
ChEBI: 5728
LIPIDMAPS: LMPK12010421
KNApSAcK: C00006619
3DMET: B02295
NIKKAJI: J244.687A
